Target: YTHDF1
Organism: Homo sapiens
Identifier: Q9BYJ9
Protein name: YTH domain-containing family protein 1

Regulation collected from pathway and interaction resources:
- AR (Androgen receptor) regulates transcription of YTHDF1 [HTRIdb; PMID 20610535]
- hsa-miR-139 targets the mRNA of YTHDF1 [miRTarBase; PMID 33708621]
- hsa-miR-346 targets the mRNA of YTHDF1 [miRTarBase; PMID 32449290]

Intercellular roles and location: intracellular